EC 1.14.18.3: methane monooxygenase (particulate) (BRENDA) (part 3 of 4)
Reaction: methane + quinol + O2 = methanol + quinone + H2O
Function in Methylosinus trichosporium: metabolism (ammonia-supplied Methylosinus trichosporium OB3b containing soluble methane monooxygenase (sMMO) grow at the fastest rate, while the highest poly-beta-hydroxybutyrate content is obtained by transferring nitrate-supplied bacteria with the expression of particulate methane monooxygenase (pMMO) to nitrogen-free mineral salts (NFMS) + 0.005 mmol/l Cu medium. The slightly lower growth rate and lower cell yield of ammonia supplied bacteria expressing particulate methane monooxygenase (pMMO) might be attributed to high similarity between the gene encoding particulate methane monooxygenase (pMMO) and the sequence of the ammoniamonooxygenase gene. The methane monooxygenase activity, growth rate and intracellular poly-beta-hydroxybutyrate content of bacteria expressing pMMO are greatly decreased after being continuously cultivated with N2. However, in the cyclic NO3-N2 cultivation regime, the activity of N2-fixing bacteria expressing pMMO is significantly increased) [Zhang 2017a]; evolution (the enzyme is a member of the copper-containing membrane monooxygenase (CuMMO) superfamily) [Liew 2014]; structure-function relationship of copper-containing membrane monooxygenases [Liew 2014]
Expression in Methylosinus trichosporium: up-regulated (for pMMO-expressing conditions, 0.02 mM copper is added and is equilibrated for at least 1 day before the media are inoculated) [Lee 2006]; up-regulated (pMMO is expressed at high copper/biomass ratios) [Zhang 2009]; up-regulated (soluble, methane monooxygenase (sMMO) is expressed and active in the presence of copper if gold is also simultaneously present. Such expression is due to gold binding to methanobactin produced by Methylosinus trichosporium OB3b, thereby limiting copper uptake. Such expression and activity is significantly reduced if methanobactin preloaded with copper is also added. Both soluble, methane monooxygenase (sMMO) and particulate methane monooxygenase (pMMO) can be expressed when copper and gold are present, as gold effectively competes with copper for binding to methanobactin. Under certain geochemical conditions, both forms of methane monooxygenase may be expressed and active in situ) [Kalidass 2015]
Localisation in Methylosinus trichosporium: cytoplasm (enzyme from cells grown under conditions of low copper availability) [Cornish 1985]; membrane (enzyme from cells grown under conditions of high copper availability is membrane-bound) [Cornish 1985]; membrane [Tonge 1975, Gou 2006, Zhang 2009, Miyaji 2011, Culpepper 2012a, Liew 2014, Zhang 2017b]; membrane (membrane-bound particulate enzyme form termed pMMO) [Xin 2002]; membrane (intracytoplasmic membrane) [Lee 2006]; cytoplasm [Kalidass 2015]
Subunits in Methylosinus trichosporium: heterotrimer (1 * 40000 + 1 * 24000 + 1 * 21000, SDS-PAGE) [Miyaji 2011]; heterotrimer [Culpepper 2012a]; enzyme structure comparisons, overview [Liew 2014]
Molecular weight in Methylosinus trichosporium: 21000 Da (1 * 40000 + 1 * 24000 + 1 * 21000, SDS-PAGE) [Miyaji 2011]; 24000 Da (1 * 40000 + 1 * 24000 + 1 * 21000, SDS-PAGE) [Miyaji 2011]; 40000 Da (1 * 40000 + 1 * 24000 + 1 * 21000, SDS-PAGE) [Miyaji 2011]
pH optimum in Methylosinus trichosporium: 7.2-7.3 [Zhang 2017b]
Temperature optimum in Methylosinus trichosporium: 40-45 °C [Zhang 2017b]
Stability in Methylosinus trichosporium: instability of enzyme in crude extract [Cornish 1985]; succinate stabilizes the membrane-bound enzyme [Cornish 1985]; copper ions increase the stability of exfoliated pMMO [Xin 2002]
Storage in Methylosinus trichosporium: 4°C, membrane-bound enzyme, activity is lost after 24 h, can be stabilized by succinate [Cornish 1985]; 4°C, pMMO in membrane fractions under nitrogen atmosphere, 4 days, 20% loss of activity [Miyaji 2011]
Crystal structure in Methylosinus trichosporium: hanging drop vapor diffusion method [Miyaji 2011]; crystal structure analysis, PDB ID 3CHX, structure modeling [Liew 2014]
Cloning in Methylosinus trichosporium: DNA and amino acid sequence determination and anaylsis, the gene is organized in the structural gene cluster pmoCAB, stable functional expression of the membrane-bound enzyme in Rhodococcus erythropolis strain LSSE8-1 by using the dsz promoter and ethane as the sole carbon source, method optimization, overview [Gou 2006]
Purification in Methylosinus trichosporium: partial [Tonge 1975]; pMMO [Xin 2002]; POROS 20HQ column chromatography, gel filtration. Purified pMMO is inherently instable in vitro [Miyaji 2011]
Renaturation in Methylosinus trichosporium: copper ions increase the stability of exfoliated pMMO [Xin 2002]
Application in Methylosinus trichosporium: degradation (pMMO can be used for biodegradation of mixtures of chlorinated solvents, i.e., trichloroethylene, trans-dichloroethylene, and vinyl chloride. If the concentrations are increased to 0.1 mM, pMMO-expressing cells grow faster and degrade more of these pollutants in a shorter amount of time than sMMO) [Lee 2006]
Names used in Methylosinus trichosporium: MMO [Cornish 1985, Xin 2002]; pMMO (particulate, membrane-bound enzyme form) [Xin 2002]; particulate methane monooxygenase [Lee 2006, Gou 2006, Zhang 2009, Miyaji 2011, Culpepper 2012a, Liew 2014, Zhang 2017b]; pMMO [Lee 2006, Gou 2006, Zhang 2009, Miyaji 2011, Culpepper 2012a, Kalidass 2015, Ross 2017, Zhang 2017a, Liew 2014, Zhang 2017b]; particulate methane monooxygenas [Kalidass 2015]; copper-containing membrane monooxygenase [Liew 2014]

Protein in Methylocystis sp.: studied in [Murrell 2000, Baani 2008, Smith 2011b, Culpepper 2012a, Sirajuddin 2014, Ross 2017, Liew 2014, Zhang 2017b]
Natural substrates and products in Methylocystis sp.: methane + duroquinol + O2 -> methanol + duroquinone + H2O [Murrell 2000]; methane + reduced acceptor + H* + O2 -> methanol + acceptor + H2O [Murrell 2000, Smith 2011b, Culpepper 2012a]; unlike the sMMO, the pMMO enzyme has relatively narrow substrate specificity, oxidising alkanes and alkenes of up to five carbons but not aromatic compounds [Murrell 2000]; methane + quinol + O2 -> methanol + quinone + H2O [Sirajuddin 2014]
Substrates and products in Methylocystis sp.: methane + reduced acceptor + H* + O2 -> methanol + acceptor + H2O [Baani 2008]; Mn2+ + H2O2 -> ? [Smith 2011b, Culpepper 2012a]; n-butane + reduced acceptor + O2 -> 2-butanol + acceptor + H2O [Culpepper 2012a]; n-pentane + reduced acceptor + O2 -> 2-pentanol + acceptor + H2O [Culpepper 2012a]; methane + duroquinol + O2 -> methanol + duroquinone + H2O [Sirajuddin 2014]; methane + quinol + O2 -> methanol + quinone + H2O (methane activation occurs at the Cu centers of particulate methane monooxygenase) [Zhang 2017b]
Cofactors in Methylocystis sp.: NADH [Baani 2008, Smith 2011b, Culpepper 2012a]; NADPH [Baani 2008, Culpepper 2012a]; duroquinol [Sirajuddin 2014]; NAD+ (methane activation by particulate methane monooxygenase is NAD-dependent. Docking simulations of NAD+ on the enzyme clearly show preferential binding of the cofactor in the vicinity of the Cu metal centers confirming its functional relationship with particulate methane monooxygenase) [Zhang 2017b]
Metals and ions in Methylocystis sp.: Cu2+ (the active enzyme contains approximately 15 copper atoms per mol) [Murrell 2000]; Fe2+ (the active enzyme contains 2 iron atoms per mol) [Murrell 2000]; copper (the enzyme contains about 2.3 copper ions per 100 kDa protomer the enzyme contains a mixture of Cu+ and Cu2+) [Smith 2011b]; Fe2+ (the enzyme contains about 0.6 Fe2+ ions per 100 kDa protomer) [Smith 2011b]; copper (contains 2.3 copper ions per 100 kDa protomer) [Culpepper 2012a]; Zinc (contains zinc) [Culpepper 2012a]; Cu2+ (required) [Sirajuddin 2014]; the final model for the zinc-soaked structure included pmoB residues 29-418, pmoA residues 9-252, and pmoC residues 16-210 and 224-256, three polyalanine helices consisting of up to 25 residues, five zinc ions, three copper ions, and one cacodylate molecule [Sirajuddin 2014]; Zn2+ (enzyme bound, structure analysis, overview) [Sirajuddin 2014]; copper (the enzyme uses copper to oxidize methane. Activity of metal-depleted, membrane-bound enzyme can be restored by copper and not by iron) [Ross 2017]; Cu2+ (a metal centre in subunit-C, and not subunit-B, is essential for copper-containing membrane monooxygenase activity) [Liew 2014]; copper (the metal center consists of multiple copper centers, a dicopper center and a mono-copper center. Methane activation occurs at the Cu centers of particulate methane monooxygenase) [Zhang 2017b]
Inhibitors (-) in Methylocystis sp.: cyanide (cyanide treatment of the enzyme removes about 98% of the copper and about 49% of the iron and abolishes all activity) [Smith 2011b]; Zn2+ (zinc inhibits enzyme pMMO at two sites that are distinct from the copper active site, zinc might inhibit proton transfer in pMMO. Locations for the two zinc inhibition sites: the first is the crystallographic zinc site in the pmoC subunit, a second zinc site is present on the cytoplasmic side of the pmoC subunit) [Sirajuddin 2014]
Specific activity in Methylocystis sp.: 0.0053 µmol/min/mg (using propylene as substrate, pH and temperature not specified in the publication) [Smith 2011b, Culpepper 2012a]
Function in Methylocystis sp.: nano-LC-ESI-MS/MS analysis for protein identification of purified Methylocystis sp. str. Rockwell pMMO. The final model for the zinc-soaked structure included pmoB residues 29-418, pmoA residues 9-252, and pmoC residues 16-210 and 224-256, three polyalanine helices consisting of up to 25 residues, five zinc ions, three copper ions, and one cacodylate molecule [Sirajuddin 2014]; evolution (the enzyme is a member of the copper-containing membrane monooxygenase (CuMMO) superfamily) [Liew 2014]; structure-function relationship of copper-containing membrane monooxygenases [Liew 2014]
Expression in Methylocystis sp.: up-regulated (the pMMO enzyme is expressed in cells grown under high copper-to-biomass ratios) [Murrell 2000]
Localisation in Methylocystis sp.: membrane [Murrell 2000, Baani 2008, Smith 2011b, Culpepper 2012a, Liew 2014, Zhang 2017b]; membrane (membrane-bound) [Sirajuddin 2014]
Subunits in Methylocystis sp.: heterotrimer (1 * 45000 + 1 * 27000 + 1 * 23000, SDS-PAGE) [Murrell 2000]; heterotrimer [Culpepper 2012a]; heterotrimer (three pMMO subunits confirmed by mass spectrometry) [Sirajuddin 2014]; three-dimensional structure determination and analysis [Sirajuddin 2014]; enzyme structure comparisons, overview [Liew 2014]
Molecular weight in Methylocystis sp.: 23000 Da (1 * 45000 + 1 * 27000 + 1 * 23000, SDS-PAGE) [Murrell 2000]; 27000 Da (1 * 45000 + 1 * 27000 + 1 * 23000, SDS-PAGE) [Murrell 2000]; 45000 Da (1 * 45000 + 1 * 27000 + 1 * 23000, SDS-PAGE) [Murrell 2000]; 450000 Da (about, enzyme complex, native PAGE) [Sirajuddin 2014]
pH optimum in Methylocystis sp.: 7-7.2 (assay at) [Sirajuddin 2014]; 7.2-7.3 [Zhang 2017b]
Temperature optimum in Methylocystis sp.: 22 °C (assay at room temperature) [Sirajuddin 2014]; 40-45 °C [Zhang 2017b]
Crystal structure in Methylocystis sp.: sitting drop vapor diffusion method, using 0.1 M MES, pH 6.5, 18% (w/v) PEG 750 MME, 0.03 M glycyl glycine, 0.01 M ZnSO4, at 22°C [Smith 2011b]; purified native enzyme, sitting drop vapour diffusion method, mixing of 0.0025 ml of 20 mg/ml pMMO protein, and 0.0005 ml of 85 mM n-octyl beta-D-thiomaltoside with 0.002 ml of 10% PEG 3000, 200 mM magnesium formate dihydrate, 100 mM sodium cacodylate trihydrate, pH 6.5, at room temperature, 1-4 weeks, for the complex structure, the crystals are soaked in Zn2+ solution, X-ray diffraction structure determination and analysis at 2.6 A resolution [Sirajuddin 2014]
Cloning in Methylocystis sp.: expressed in Escherichia coli [Murrell 2000]
Purification in Methylocystis sp.: native enzyme from mebranes by solubilization with n-dodecyl beta-D-maltopyranoside, anion exchange chromatography, and ultrafiltration [Sirajuddin 2014]
Names used in Methylocystis sp.: particulate methane monooxygenase [Murrell 2000, Baani 2008, Smith 2011b, Culpepper 2012a, Sirajuddin 2014, Liew 2014, Zhang 2017b]; pMMO [Murrell 2000, Smith 2011b, Culpepper 2012a, Sirajuddin 2014, Ross 2017, Liew 2014, Zhang 2017b]; pMMO1 (isozyme, pMMO1 oxidizes methane at higher mixing ratios than pMMO2) [Baani 2008]; pMMO2 (isozyme, pMMO2 oxidizes methane at lower mixing ratios than pMMO1) [Baani 2008]; copper-containing membrane monooxygenase [Liew 2014]

Protein in Methylococcus capsulatus Bath: studied in [Murrell 2000, Kitmitto 2005, Lieberman 2006, Choi 2005, Himes 2009, Shiemke 1995, Smith 2011a]; Bath [Zahn 1996, Nguyen 1998, Basu 2003, Choi 2003, Lieberman 2003]; pmoB1 (G1UBD1) [Rosenzweig 2008]; pmoB1 (G1UBD1), pmoA1 (Q607G3) (alpha- and beta-subunits) [Cao 2018, Culpepper 2014a, Pham 2015, Wang 2017a, Itoyama 2016, Culpepper 2014b, Sirajuddin 2014, Ross 2017, Liew 2014, Larsen 2016, Blanchette 2016, Zhang 2017b]
Natural substrates and products in Methylococcus capsulatus Bath: methane + duroquinol + O2 -> methanol + duroquinone + H2O [Murrell 2000]; unlike the sMMO, the pMMO enzyme has relatively narrow substrate specificity, oxidising alkanes and alkenes of up to five carbons but not aromatic compounds [Murrell 2000]; methane + reduced acceptor + H* + O2 -> methanol + acceptor + H2O [Kitmitto 2005, Lieberman 2006, Choi 2005]; methane + quinol + O2 -> methanol + quinone + H2O [Culpepper 2014a, Sirajuddin 2014, Ross 2017, Larsen 2016, Blanchette 2016, Zhang 2017b]; methane + quinol + O2 -> methanol + quinone + H2O (Methylococcus capsulatus (Bath) is a methanotroph that possesses both a membrane-embedded (pMMO) and a soluble methane monooxygenase (sMMO). Major changes takes place in the respiratory chain between pMMO- and sMMO-producing cells. Quinones are predominantly used as the electron donors for methane oxidation by pMMO. During production of particulate methane monooxygenase, the majority of quinones are directed to methane oxidation) [Larsen 2016]
Substrates and products in Methylococcus capsulatus Bath: methane + reduced acceptor + H* + O2 -> methanol + acceptor + H2O [Zahn 1996, Rosenzweig 2008, Himes 2009, Ross 2017]; propene + reduced acceptor + H+ + O2 -> 1,2-epoxypropane + acceptor + H2O (enzyme form sMMO) [Zahn 1996]; propylene + duroquinol + O2 -> propylene oxide + reduced duroquinol + H2O [Basu 2003]; Mn2+ + H2O2 -> ? [Choi 2003, Choi 2005, Shiemke 1995]; propene + reduced acceptor + H+ + O2 -> 1,2-epoxypropane + acceptor + H2O [Kitmitto 2005]; propylene + duroquinol + O2 -> propylene epoxide + duroquinone + H2O [Kitmitto 2005]; methane + duroquinol + O2 -> methanol + duroquinone + H2O [Choi 2005, Smith 2011a, Sirajuddin 2014]; quinols are effective reductants for the detergent-solubilized enzyme, whereas NADH is ineffective [Shiemke 1995]; propylene + 2,3-dimethylquinol + O2 -> propylene oxide + 2,3-dimethylquinone + H2O [Shiemke 1995]; propylene + coenzyme Q0 + O2 -> propylene oxide + reduced coenzyme Q0 + H2O [Shiemke 1995]; propylene + decyl-plastoquinol + O2 -> propylene oxide + decyl-plastoquinone + H2O (higher activity compared to duroquinol) [Shiemke 1995]; propylene + duroquinol + O2 -> propylene oxide + duroquinone + H2O [Smith 2011a]; membrane-bound pMMO can efficiently oxidize straight-chain hydrocarbons from C1 to C5 with high regiospecificity and unusual stereoselectivity. Acetylene is a suicide substrate/inhibitor, the enzyme oxidizes acetylene to the ketene (C2H2O) intermediate, which then forms an acetylation adduct with the transmembrane PmoC subunit, there is a thermodynamic driving force for a ketene formed at the catalytic site to find its way to the water-exposed domain of subunit PmoB for acetylation, residue K196 of subunit PmoC that is acetylated, overview [Pham 2015]; methane + NADH + O2 -> methanol + NAD+ + H2O [Sirajuddin 2014]; methane oxidation activity of apo membrane-bound Methylococcus capsulatus (Bath) pMMO after metal loading using two copper reconstitution methods, overview [Sirajuddin 2014]; methane + succinate + O2 -> methanol + fumarate + H2O (membrane-bound enzyme only) [Ross 2017]; activity assays on membrane-bound pMMO routinely utilize NADH, succinate, or duroquinol as reductant, while only duroquinol and to a lesser extent, other quinols, are effective for solubilized and purified samples [Ross 2017]; methane + quinol + O2 -> methanol + quinone + H2O (enzyme pMMO activity is dependent on oxygen concentrations) [Blanchette 2016]

Protein in Methylosinus trichosporium OB3b: studied in [Rosenzweig 2008, Himes 2009, Miyaji 2009]
Substrates and products in Methylosinus trichosporium OB3b: methane + reduced acceptor + H* + O2 -> methanol + acceptor + H2O [Himes 2009]; methane + reduced acceptor + H* + O2 -> methanol + acceptor + H2O (in the presence of pMMO substrate methane, the H2O2 formation is diminished, which is likely to be caused by the consumption of electrons by methane oxidation) [Miyaji 2009]; duroquinol, an electron donor for pMMO may induce the formation of H2O2 by pMMO under aerobic conditions [Miyaji 2009]
Cofactors in Methylosinus trichosporium OB3b: NADH [Himes 2009]; NADPH [Himes 2009]
Metals and ions in Methylosinus trichosporium OB3b: copper (an anomalous site modeled as a dinuclear copper cluster. The mononuclear copper site is absent (one His is not conserved), and the zinc replaced by a copper ion) [Himes 2009]; purified pMMO does not contain zinc in the trans-membrane domain [Himes 2009]; Cu2+ (purified pMMO contains 2-3 coppers) [Miyaji 2009]; purified pMMO contains no iron per pMMO protomer [Miyaji 2009]
Activators (+) in Methylosinus trichosporium OB3b: catalase (increases pMMO activity, catalyzes decomposition of H2O2, on pMMO activity) [Miyaji 2009]
Inhibitors (-) in Methylosinus trichosporium OB3b: copper (contains approximately two copper ions per 100 kDa protomer, type 2 Cu(II) present as two distinct species, mixture of Cu(I) and Cu(II). Short Cu-Cu interaction at 2.51 A. Di-copper centre plays an important functional role in pMMO, whereas the mononuclear copper centre is not critical) [Rosenzweig 2008]; no detectable iron [Rosenzweig 2008]; H2O2 (reversible inhibition of pMMO with H2O2 upon treatment of pMMO with H2O2 followed by the addition of catalase. H2O2 re-oxidizes the type 2 copper in pMMO reduced with duroquinol) [Miyaji 2009]
Localisation in Methylosinus trichosporium OB3b: membrane [Rosenzweig 2008, Himes 2009, Miyaji 2009]
Subunits in Methylosinus trichosporium OB3b: heterotrimer (SDS-PAGE) [Miyaji 2009]
Crystal structure in Methylosinus trichosporium OB3b: to 3.9 A resolution [Rosenzweig 2008]
Purification in Methylosinus trichosporium OB3b: by centrifugation and gel filtration [Miyaji 2009]
Names used in Methylosinus trichosporium OB3b: particulate methane mono-oxygenase [Rosenzweig 2008]; pMMO [Rosenzweig 2008, Himes 2009, Miyaji 2009]; particulate methane monooxygenase [Himes 2009, Miyaji 2009]

Protein in Methylomicrobium album: studied in [Murrell 2000]
Natural substrates and products in Methylomicrobium album: methane + duroquinol + O2 -> methanol + duroquinone + H2O [Murrell 2000]; methane + reduced acceptor + H* + O2 -> methanol + acceptor + H2O [Murrell 2000]; unlike the sMMO, the pMMO enzyme has relatively narrow substrate specificity, oxidising alkanes and alkenes of up to five carbons but not aromatic compounds [Murrell 2000]
Metals and ions in Methylomicrobium album: Cu2+ (the active enzyme contains approximately 15 copper atoms per mol enzyme) [Murrell 2000]; Fe2+ (the active enzyme contains 2 iron atoms per mol enzyme) [Murrell 2000]
Expression in Methylomicrobium album: up-regulated (the pMMO enzyme is expressed in cells grown under high copper-to-biomass ratios) [Murrell 2000]
Localisation in Methylomicrobium album: membrane [Murrell 2000]
Subunits in Methylomicrobium album: heterotrimer (1 * 45000 + 1 * 27000 + 1 * 23000, SDS-PAGE) [Murrell 2000]
Molecular weight in Methylomicrobium album: 23000 Da (1 * 45000 + 1 * 27000 + 1 * 23000, SDS-PAGE) [Murrell 2000]; 27000 Da (1 * 45000 + 1 * 27000 + 1 * 23000, SDS-PAGE) [Murrell 2000]; 45000 Da (1 * 45000 + 1 * 27000 + 1 * 23000, SDS-PAGE) [Murrell 2000]
Cloning in Methylomicrobium album: expressed in Escherichia coli [Murrell 2000]
Names used in Methylomicrobium album: particulate methane monooxygenase [Murrell 2000]; pMMO [Murrell 2000]

Protein in Methylomonas sp.: studied in [Zhang 2009]; A0A250DVS3 (pmoA encoding the alpha-subunit of particulate methane monooxygenase) [Nguyen 2017]
Substrates and products in Methylomonas sp.: methane + reduced acceptor + H* + O2 -> methanol + acceptor + H2O [Zhang 2009]; Mn2+ + H2O2 -> ? [Zhang 2009]; pMMO cannot oxidize naphthalene [Zhang 2009]; pMMO has narrower substrate specificity but higher activity with smaller hydrocarbons like methane, ethane, and propene compared to sMMO [Zhang 2009]
Metals and ions in Methylomonas sp.: Cu2+ (required for activity) [Zhang 2009]
Expression in Methylomonas sp.: up-regulated (pMMO is expressed at high copper/biomass ratios) [Zhang 2009]
Localisation in Methylomonas sp.: membrane [Zhang 2009]
Names used in Methylomonas sp.: particulate methane monooxygenase [Zhang 2009, Nguyen 2017]; pMMO [Zhang 2009]

Protein in Methylocystis sp. M: studied in [Ross 2017]
Reaction and mechanism in Methylocystis sp. M: methane + quinol + O2 = methanol + quinone + H2O (reaction mechanism of enzyme pMMO, via O2 activation intermediates, detailed overview) [Ross 2017]
Natural substrates and products in Methylocystis sp. M: methane + quinol + O2 -> methanol + quinone + H2O [Ross 2017]
Cofactors in Methylocystis sp. M: quinol [Ross 2017]
Metals and ions in Methylocystis sp. M: Cu2+ (required for activity, enzyme pMMO has a copper active site. dicopper site occupied with a two copper ions or b one copper ion from Methylocystis speciesstrain M, structure comparisons, modeling) [Ross 2017]
Function in Methylocystis sp. M: evolution (methanotrophs produce two genetically unrelated MMOs: soluble MMO (sMMO) expressed by a subset of methanotrophs and membrane-bound, particulate MMO (pMMO) expressed by nearly all methanotrophs. In organisms that have genes for both sMMO and pMMO, expression levels are coupled to intracellular copper levels in a mechanism known as the copper switch, wherein sMMO is produced at low copper concentrations while pMMO expression is mildly upregulated and sMMO expression is downregulated when copper is available) [Ross 2017]; enzyme pMMO contains a copper active site, active site structure, overview [Ross 2017]; physiological function (methane monooxygenase (MMO) enzymes activate O2 for oxidation of methane. Two distinct MMOs exist in nature, a soluble form that uses a diiron active site (sMMO) and a membrane-bound form with a catalytic copper center (pMMO)) [Ross 2017]
Localisation in Methylocystis sp. M: membrane (membrane-bound) [Ross 2017]
Names used in Methylocystis sp. M: pMMO [Ross 2017]

References:
[Cornish 1985] Cornish, A.; MacDonald, J.; Burrows, K.J.; King, T.S.; Scott, D.; Higgins, I.J. Succinate as an in vitro electron donor for the particulate methane mono-oxygenase of Methylosinus trichosporium (1985), Biotechnol. Lett., 7, 319-324.
[Tonge 1975] Tonge, G.M.; Harrison, D.E.F.; Knowles, C.J.; Higgins, I.J. Properties and partial purification of the methane-oxidising enzyme system from Methylosinus trichosporium (1975), FEBS Lett., 58, 293-299.
[Murrell 2000] Murrell, J.C.; Gilbert, B.; McDonald, I.R. Molecular biology and regulation of methane monooxygenase (2000), Arch. Microbiol., 173, 325-332.
[Zahn 1996] Zahn, J.A.; DiSpirito, A.A. Membrane-associated methane monooxygenase from Methylococcus capsulatus (Bath) (1996), J. Bacteriol., 178, 1018-1029.
[Xin 2002] Xin, J.Y.; Cui, J.R.; Hu, X.X.; Li, S.B.; Xia, C.G.; Zhu, L.M.; Wang, Y.Q. Particulate methane monooxygenase from Methylosinus trichosporium is a copper-containing enzyme (2002), Biochem. Biophys. Res. Commun., 295, 182-186.
[Nguyen 1998] Nguyen, H.H.T.; Elliott, S.J.; Yip, J.H.K.; Chan, S.I. The particulate methane monooxygenase from Methylococcus capsulatus (Bath) is a novel copper-containing three-subunit enzyme. Isolation and characterization (1998), J. Biol. Chem., 273, 7957-7966.
[Basu 2003] Basu, P.; Katterle, B.; Andersson, K.K.; Dalton, H. The membrane-associated form of methane mono-oxygenase from Methylococcus capsulatus (Bath) is a copper/iron protein (2003), Biochem. J., 369, 417-427.
[Choi 2003] Choi, D.W.; Kunz, R.C.; Boyd, E.S.; Semrau, J.D.; Antholine, W.E.; Han, J.I.; Zahn, J.A.; Boyd, J.M.; de la Mora, A.M.; DiSpirito, A.A. The membrane-associated methane monooxygenase (pMMO) and pMMO-NADH:quinone oxidoreductase complex from Methylococcus capsulatus Bath (2003), J. Bacteriol., 185, 5755-5764.
[Lieberman 2003] Lieberman, R.L.; Shrestha, D.B.; Doan, P.E.; Hoffman, B.M.; Stemmler, T.L.; Rosenzweig, A.C. Purified particulate methane monooxygenase from Methylococcus capsulatus (Bath) is a dimer with both mononuclear copper and a copper-containing cluster (2003), Proc. Natl. Acad. Sci. USA, 100, 3820-3825.
[Lee 2006] Lee, S.W.; Keeney, D.R.; Lim, D.H.; Dispirito, A.A.; Semrau, J.D. Mixed pollutant degradation by Methylosinus trichosporium OB3b expressing either soluble or particulate methane monooxygenase: can the tortoise beat the hare? (2006), Appl. Environ. Microbiol., 72, 7503-7509.
[Kitmitto 2005] Kitmitto, A.; Myronova, N.; Basu, P.; Dalton, H. Characterization and structural analysis of an active particulate methane monooxygenase trimer from Methylococcus capsulatus (Bath) (2005), Biochemistry, 44, 10954-10965.
[Gou 2006] Gou, Z.; Xing, X.H.; Luo, M.; Jiang, H.; Han, B.; Wu, H.; Wang, L.; Zhang, F. Functional expression of the particulate methane mono-oxygenase gene in recombinant Rhodococcus erythropolis (2006), FEMS Microbiol. Lett., 263, 136-141.
[Lieberman 2006] Lieberman, R.L.; Kondapalli, K.C.; Shrestha, D.B.; Hakemian, A.S.; Smith, S.M.; Telser, J.; Kuzelka, J.; Gupta, R.; Borovik, A.S.; Lippard, S.J.; Hoffman, B.M.; Rosenzweig, A.C.; Stemmler, T.L. Characterization of the particulate methane monooxygenase metal centers in multiple redox states by X-ray absorption spectroscopy (2006), Inorg. Chem., 45, 8372-8381.
[Choi 2005] Choi, D.W.; Antholine, W.E.; Do, Y.S.; Semrau, J.D.; Kisting, C.J.; Kunz, R.C.; Campbell, D.; Rao, V.; Hartsel, S.C.; DiSpirito, A.A. Effect of methanobactin on the activity and electron paramagnetic resonance spectra of the membrane-associated methane monooxygenase in Methylococcus capsulatus Bath (2005), Microbiology, 151, 3417-3426.
[Baani 2008] Baani, M.; Liesack, W. Two isozymes of particulate methane monooxygenase with different methane oxidation kinetics are found in Methylocystis sp. strain SC2 (2008), Proc. Natl. Acad. Sci. USA, 105, 10203-10208.
[Zhang 2009] Zhang, Y.; Xin, J.; Chen, L.; Xia, C. The methane monooxygenase intrinsic activity of kinds of methanotrophs (2009), Appl. Biochem. Biotechnol., 157, 431-441.
[Rosenzweig 2008] Rosenzweig, A.C. The metal centres of particulate methane mono-oxygenase (2008), Biochem. Soc. Trans., 36, 1134-1137.
[Himes 2009] Himes, R.A.; Karlin, K.D. Copper-dioxygen complex mediated C-H bond oxygenation: relevance for particulate methane monooxygenase (pMMO) (2009), Curr. Opin. Chem. Biol., 13, 119-131.
[Miyaji 2009] Miyaji, A.; Suzuki, M.; Baba, T.; Kamachi, T.; Okura, I. Hydrogen peroxide as an effecter on the inactivation of particulate methane monooxygenase under aerobic conditions (2009), J. Mol. Catal. B, 57, 211-215.
[Shiemke 1995] Shiemke, A.K.; Cook, S.A.; Miley, T.; Singleton, P. Detergent solubilization of membrane-bound methane monooxygenase requires plastoquinol analogs as electron donors (1995), Arch. Biochem. Biophys., 321, 421-428.
[Smith 2011a] Smith, S.M.; Balasubramanian, R.; Rosenzweig, A.C. Metal reconstitution of particulate methane monooxygenase and heterologous expression of the pmoB subunit (2011), Methods Enzymol., 495, 195-210.
[Miyaji 2011] Miyaji, A. Particulate methane monooxygenase from Methylosinus trichosporium OB3b (2011), Methods Enzymol., 495, 211-225.
[Smith 2011b] Smith, S.M.; Rawat, S.; Telser, J.; Hoffman, B.M.; Stemmler, T.L.; Rosenzweig, A.C. Crystal structure and characterization of particulate methane monooxygenase from Methylocystis species strain M (2011), Biochemistry, 50, 10231-10240.
[Culpepper 2012a] Culpepper, M.A.; Rosenzweig, A.C. Architecture and active site of particulate methane monooxygenase (2012), Crit. Rev. Biochem. Mol. Biol., 47, 483-492.
[Cao 2018] Cao, L.; Caldararu, O.; Rosenzweig, A.C.; Ryde, U. Quantum refinement does not support dinuclear copper sites in crystal structures of particulate methane monooxygenase (2018), Angew. Chem. Int. Ed. Engl., 57, 162 -166 .
[Kalidass 2015] Kalidass, B.; Ul-Haque, M.F.; Baral, B.S.; DiSpirito, A.A.; Semrau, J.D. Competition between metals for binding to methanobactin enables expression of soluble methane monooxygenase in the presence of copper (2015), Appl. Environ. Microbiol., 81, 1024-1031 .
[Culpepper 2014a] Culpepper, M.A.; Rosenzweig, A.C. Structure and protein-protein interactions of methanol dehydrogenase from Methylococcus capsulatus (Bath) (2014), Biochemistry, 53, 6211-6219 .
[Pham 2015] Pham, M.D.; Lin, Y.P.; Van Vuong, Q.; Nagababu, P.; Chang, B.T.; Ng, K.Y.; Chen, C.H.; Han, C.C.; Chen, C.H.; Li, M.S.; Yu, S.S.; Chan, S.I. Inactivation of the particulate methane monooxygenase (pMMO) in Methylococcus capsulatus (Bath) by acetylene (2015), Biochim. Biophys. Acta, 1854, 1842-1852 .
[Wang 2017a] Wang, V.C.; Maji, S.; Chen, P.P.; Lee, H.K.; Yu, S.S.; Chan, S.I. Alkane oxidation methane monooxygenases, related enzymes, and their biomimetics (2017), Chem. Rev., 117, 8574-8621 .
[Itoyama 2016] Itoyama, S.; Doitomi, K.; Kamachi, T.; Shiota, Y.; Yoshizawa, K. Possible peroxo state of the dicopper site of particulate methane monooxygenase from combined quantum mechanics and molecular mechanics calculations (2016), Inorg. Chem., 55, 2771-2775 .
[Culpepper 2014b] Culpepper, M.A.; Cutsail, G.E.; Gunderson, W.A.; Hoffman, B.M.; Rosenzweig, A.C. Identification of the valence and coordination environment of the particulate methane monooxygenase copper centers by advanced EPR characterization (2014), J. Am. Chem. Soc., 136, 11767-11775 .
[Sirajuddin 2014] Sirajuddin, S.; Barupala, D.; Helling, S.; Marcus, K.; Stemmler, T.L.; Rosenzweig, A.C. Effects of zinc on particulate methane monooxygenase activity and structure (2014), J. Biol. Chem., 289, 21782-21794 .
[Ross 2017] Ross, M.O.; Rosenzweig, A.C. A tale of two methane monooxygenases (2017), J. Biol. Inorg. Chem., 22, 307-319 .
[Zhang 2017a] Zhang, T.; Zhou, J.; Wang, X.; Zhang, Y. Coupled effects of methane monooxygenase and nitrogen source on growth and poly-beta-hydroxybutyrate (PHB) production of Methylosinus trichosporium OB3b (2017), J. Environ. Sci. (China), 52, 49-57 .
[Nguyen 2017] Nguyen, N.L.; Yu, W.J.; Yang, H.Y.; Kim, J.G.; Jung, M.Y.; Park, S.J.; Roh, S.W.; Rhee, S.K. A novel methanotroph in the genus Methylomonas that contains a distinct clade of soluble methane monooxygenase (2017), J. Microbiol., 55, 775-782 .
[Liew 2014] Liew, E. Mutagenesis of the hydrocarbon monooxygenase indicates a metal centre in subunit-C, and not subunit-B, is essential for copper-containing membrane monooxygenase activity (2014), Microbiology, 160, 1267-1277 .
[Larsen 2016] Larsen, O.; Karlsen, O.A. Transcriptomic profiling of Methylococcus capsulatus (Bath) during growth with two different methane monooxygenases (2016), MicrobiologyOpen, 5, 254-267 .
[Blanchette 2016] Blanchette, C.D.; Knipe, J.M.; Stolaroff, J.K.; DeOtte, J.R.; Oakdale, J.S.; Maiti, A.; Lenhardt, J.M.; Sirajuddin, S.; Rosenzweig, A.C.; Baker, S.E. Printable enzyme-embedded materials for methane to methanol conversion (2016), Nat. Commun., 7, 11900 .
[Zhang 2017b] Zhang, S.; Karthikeyan, R.; Fernando, S. Low-temperature biological activation of methane structure, function and molecular interactions of soluble and particulate methane monooxygenases (2017), Rev. Environ. Sci. Biotechnol., 16, 611-623 .